# KDR-VEGFD complex

Organism: Homo sapiens
Source: CORUM
Cell line: in vitro
Purification: coimmunoprecipitation
Reference: PMID 9435229

Vascular endothelial growth factor D (VEGF-D) binds to and activates tyrosine kinases VEGF receptor 2 (KDR) and VEGF receptor 3 (Flt4) extracellular domains to induce angiogenesis and lymphangiogenesis.

Subunits (2):
- KDR (kinase insert domain receptor): Vascular endothelial growth factor receptor 2
- VEGFD (vascular endothelial growth factor D): Vascular endothelial growth factor D

Synonyms: VEGFD-VEGFR2 complex
Functions: angiogenesis; cell surface receptor protein tyrosine kinase signaling pathway; vascular endothelial growth factor signaling pathway; vascular endothelial growth factor receptor signaling pathway
